Relations of Homo sapiens GAD2 in KEGG, through Pathway Commons
Pathway Commons derived these pairs by rule from the database's reactions. Any PMIDs belong to those reactions, and may not test the pair.

GAD2 catalyses a step that follows the step catalysed by CARNS1; GGH; OPLAH [PMID 1924293, 8088791, 9516961, 9751079, 10673368, 14691540 and 3 more].